RBCK1 (RANBP2-type and C3HC4-type zinc finger containing 1)
Homo sapiens, UbiBrowser, known E3 ligase substrates

E3 family: RING

Substrates (12):
- BACH1 (BTB domain and CNC homolog 1): PMID 17682061
- IKBKG (inhibitor of nuclear factor kappa B kinase regulatory subunit gamma): PMID 19675569
- IREB2 (iron responsive element binding protein 2): Through studies analyzing iron-mediated degradation of iron regulatory protein 2 (IRP2), a central regulator of iron metabolism in mammalian cells, we have identified a RING finger protein, HOIL-1, as an ubiquitin ligase recognizing IRP2 through a signal created by heme-mediated oxidative modification of the protein; PMID 16275334
- IRF3 (interferon regulatory factor 3): Furthermore, viral infection leads to induction of RBCK1 and subsequent degradation of IRF3; PMID 18711448
- NR1I2 (nuclear receptor subfamily 1 group I member 2): PMID 23160820
- PRKCA (protein kinase C alpha): PMID 25118570
- PRKCZ (protein kinase C zeta): In vitro ubiquitination assays indicate that HOIL-1L ubiquitinates PKCζ at Lys-48, targeting it for proteasomal degradation.; PMID 25118570
- RBCK1 (RANBP2-type and C3HC4-type zinc finger containing 1): PMID 18303026
- RIPK1 (receptor interacting serine/threonine kinase 1): PMID 22199232
- TAB2 (TGF-beta activated kinase 1 (MAP3K7) binding protein 2): RBCK1 negatively regulates tumor necrosis factor- and interleukin-1-triggered NF-kappaB activation by targeting TAB2/3 for degradation; PMID 17449468
- TAB3 (TGF-beta activated kinase 1 (MAP3K7) binding protein 3): RBCK1 negatively regulates tumor necrosis factor- and interleukin-1-triggered NF-kappaB activation by targeting TAB2/3 for degradation.; PMID 17449468
- TRIM25 (tripartite motif containing 25): PMID 21292167
